nickel sulfide
Mus musculus, Comparative Toxicogenomics Database, MeSH C017558

Nickel sulfide results in increased methylation of gene:
- Cdkn2a (PMID 11984000)

Nickel sulfide results in increased activity of promoter:
- Ptgs2 (PMID 16982623)

Nickel sulfide results in increased expression of mRNA:
- Ptgs2 (PMID 17065197)

Nickel sulfide results in increased expression of protein:
- Ptgs2 (PMID 16982623)

Interactions in context:
- IKBKB affects the reaction [nickel sulfide results in increased activity of PTGS2 promoter] (PMID 16982623)
- IKBKB affects the susceptibility to nickel sulfide (PMID 16982623)
- MAPK8 affects the reaction [nickel sulfide results in increased expression of PTGS2 protein] (PMID 17065197)
- Dactinomycin inhibits the reaction [nickel sulfide results in increased expression of PTGS2 protein] (PMID 17065197)
- RELA affects the reaction [nickel sulfide results in increased expression of PTGS2 protein] (PMID 16982623)
